Gpx3 (MGI:MGI:105102)
GO-CAM causal activity model. Organism: Mus musculus.

Annotated activities:
- Gpx3 has glutathione peroxidase activity [PMID 10617683]
- Gpx3 acts causally upstream of or within hydrogen peroxide catabolic process [PMID 10617683]